Regulator: AHCYL2
Type: protein
Organism: Homo sapiens
Identifier: Q96HN2
Protein name: S-adenosylhomocysteine hydrolase-like protein 2

Targets:
AHCYL2 down-regulates the activity of PAPOLA by binding. PMID 19224921
AHCYL2 down-regulates the activity of PAPOLB by binding. PMID 19224921